lymph vessel development enabled by gprc5ba (D. rerio)
Organism: Danio rerio
Type: Gene Ontology causal activity model
Gene products: gprc5ba

Activities:
1. activity of gprc5ba [mutant phenotype: PMID 35628521]
   is causally upstream of or within lymph vessel development [mutant phenotype: PMID 35628521]